# Amfr-Vcp-Ubxn1-Ngly1-Rad23b complex
Organism: Mus musculus
Source: CORUM 5.0

Subunits:
- Amfr
- Ngly1
- Rad23b
- Ubxn1
- Vcp